EC 2.1.1.17: phosphatidylethanolamine N-methyltransferase (BRENDA) (part 3 of 3)
Reaction: S-adenosyl-L-methionine + phosphatidylethanolamine = S-adenosyl-L-homocysteine + phosphatidyl-N-methylethanolamine

Jacobs, R.L.; Jiang, H.; Kennelly, J.P.; Orlicky, D.J.; Allen, R.H.; Stabler, S.P.; Maclean, K.N. Cystathionine beta-synthase deficiency alters hepatic phospholipid and choline metabolism Post-translational repression of phosphatidylethanolamine N-methyltransferase is a consequence rather than a cause of liver injury in homocystinuria (2017), Mol. Genet. Metab., 120, 325-336 .
Organisms: Mus musculus
Protein: Pemt (Q61907)
Function: physiological function (a transgenic HO mouse model of classical homocystinuria exhibits only mild liver injury. Hepatic expression of PEMT in both the cystathionine beta-synthase-/- and HO models is post-translationally repressed with decreased levels of PEMT protein and activity that inversely correlates with the scale of liver injury. PEMT in HO mice is not further induced by increased homocysteine, methionine and S-adenosylhomocysteine or depletion of glutathione)
Source tissue: liver